Relations of Homo sapiens SH3PXD2B in PhosphoSitePlus, through Pathway Commons

SH3PXD2B has its phosphorylation controlled by SRC [PMID 20943948].